MUC7 (Homo sapiens): relations recorded in Comparative Toxicogenomics Database

MUC7 is affected by 2-palmitoylglycerol [PMID 37199045]; benzo[a]pyrene [PMID 27901495]; cadmium atom [PMID 24376830]; hydralazine [PMID 17183730]; nickel atom [PMID 24768652, 25583101]; sodium arsenite [PMID 29301061]; valproic acid [PMID 17183730].